MNXR178779: TRANS-RXNAVI-26433.ce.brachyexp.CPD-9550_CPD-9550

Reaction: 6,6-kestotetraose [side 1] = 6,6-kestotetraose [side 2]
Mass and charge balanced. Transport between compartments.
Compounds:
- 6,6-kestotetraose (MNXM1363484; seedM:cpd25730), C24H42O21, charge 0, SMILES OC[C@@H]1O[C@H](O[C@]2(CO)O[C@H](CO[C@]3(CO)O[C@H](CO[C@]4(CO)O[C@H](CO)[C@@H](O)[C@@H]4O)[C@@H](O)[C@@H]3O)[C@@H](O)[C@@H]2O)[C@H](O)[C@@H](O)[C@@H]1O

The same reaction in each source database:
- ModelSEED rxn29447 (TRANS-RXNAVI-26433.ce.brachyexp.CPD-9550_CPD-9550): 6,6-kestotetraose [outside] = 6,6-kestotetraose [inside]
